Reaction: NADP(+) (MNXM5) + 4alpha-carboxyzymosterol (MNXM739474) + H2O (WATER) = O2 (MNXM735438) + NADPH (MNXM738702) + 4alpha-formylzymosterol (MNXM739479)
Mass and charge balanced.
Compounds:
- NADP(+) (MNXM5; chebi:58349), C21H25N7O17P3, charge -3, SMILES NC(=O)C1=CC=C[N+]([C@@H]2O[C@H](COP(=O)([O-])OP(=O)([O-])OC[C@H]3O[C@@H](N4C=NC5=C4N=CN=C5N)[C@H](OP(=O)([O-])[O-])[C@@H]3O)[C@@H](O)[C@H]2O)=C1
- 4alpha-carboxyzymosterol (MNXM739474; chebi:143575), C28H43O3, charge -1, SMILES CC(C)=CCC[C@@H](C)[C@H]1CC[C@H]2C3=C(CC[C@]12C)[C@@]1(C)CC[C@H](O)[C@@H](C(=O)[O-])[C@@H]1CC3
- H2O (WATER; mnx:WATER), H2O, charge 0, SMILES [H]O[H]
- O2 (MNXM735438; chebi:15379), O2, charge 0, SMILES O=O
- NADPH (MNXM738702; chebi:57783), C21H26N7O17P3, charge -4, SMILES NC(=O)C1=CN([C@@H]2O[C@H](COP(=O)([O-])OP(=O)([O-])OC[C@H]3O[C@@H](N4C=NC5=C4N=CN=C5N)[C@H](OP(=O)([O-])[O-])[C@@H]3O)[C@@H](O)[C@H]2O)C=CC1
- 4alpha-formylzymosterol (MNXM739479; chebi:146131), C28H44O2, charge 0, SMILES CC(C)=CCC[C@@H](C)[C@H]1CC[C@H]2C3=C(CC[C@]12C)[C@@]1(C)CC[C@H](O)[C@@H](C=O)[C@@H]1CC3

The same reaction in each source database:
- ModelSEED: NADPH + O2 + 4alpha-formyl-5alpha-cholesta-8,24-dien-3beta-ol = H2O + NADP + 4alpha-carboxy-5alpha-cholesta-8,24-dien-3beta-ol

Names: RXN66-317.c.metaexp.NADP_NADPH; RXN66-317-(NADP); reac_1250; RXN66-317.e.metaexp.NADP_NADPH; RXN66-317.r.metaexp.NADP_NADPH
EC numbers: 1.14.13.72 (Transferred entry: 1.14.18.9)
Source identifiers: ModelSEED rxn26951, ModelSEED rxn31045, ModelSEED rxn37533, ModelSEED rxn37535
MetaNetX MNXR177932
